GNB1L (Homo sapiens): relations recorded in Comparative Toxicogenomics Database
Gene-to-gene relations here were derived automatically, often by joining two papers through a shared chemical. They need not mean that one gene acts on the other.

GNB1L has its expression controlled by INS [PMID 28628672].
GNB1L has its state changed by OGA.
GNB1L is affected by 3-isobutyl-1-methyl-7H-xanthine [PMID 28628672]; 4,4'-sulfonyldiphenol [PMID 28628672]; Aflatoxin B2 alpha [PMID 30157460]; N(alpha)-methyl-L-tryptophan [PMID 31054353]; acrylamide [PMID 32763439]; aflatoxin B1 [PMID 27153756, 30157460]; benzo[a]pyrene [PMID 20064835, 22316170, 26238291, 27901495, 30157460]; benzo[a]pyrene diol epoxide I [PMID 26238291]; cisplatin [PMID 19561079, 27392435]; cobalt dichloride [PMID 19320972]; dexamethasone [PMID 28628672]; enzyme inhibitor [PMID 23301498]; ethyl methanesulfonate [PMID 23649840]; indometacin [PMID 28628672]; ivermectin [PMID 32959892]; methyl methanesulfonate [PMID 23649840]; phenobarbital [PMID 19159669]; sodium arsenite [PMID 34032870]; sunitinib [PMID 31533062]; tris(2-butoxyethyl) phosphate [PMID 29024780]; urethane [PMID 28818685].